A glycan

## Properties
- Mass: 2045.8
- Composition: (GlcNAc)2 (Man)10

The glycan described above: (GlcNAc)2 (Man)10
KEGG glycan G04267

## Cross-references
- CCSD
- GlyTouCan: G01260RY
- JCGGDB: JCGG-STR010827
